kaempferol triglucoside biosynthesis

Organisms with evidence: Pisum sativum
Source: PlantCyc 17.0

Reactions in order:
1. UDP-α-D-glucose + kaempferol => kaempferol 3-O-β-D-glucoside + UDP + H+ (EC 2.4.1.91; RXN1F-461)
   enzyme: kaempferol 3-O-glucosyltransferase [Rosa hybrid cultivar], encoded by UF3GT2. Note: A cDNA library derived from young, colored leaves of Rosa hybrid cultivar was employed to identify potential flavonol 3-O-glucosyltransferases using UF3GT fragments from Gentiana as a template. The resulting cDNA was recombinantly expressed in yeast and studied with regard to molecular function and biochemical properties. The recombinant flavonol 3-O-glucosyltransferase (UF3GT2) demonstrated a strict substrate affinity towards flavonol aglycones such as quercetin (100% relative activity), myricetin (43%) and kaempferol (42%) and did not glucosylate anthocyanins. The formed 3-O-glucosides, i.e. quercetin-3-glucoside, kaempferol-3-glucoside and myricetin 3-O-glucoside have been found in various rose cultivars. UF3GT2 transcripts were found especially at stage 3 of flower development (sepals open and petals are pink) and were co-expressed along with flavonol synthase indicating their involvement in flower pigmentation processes. Phylogenetic analysis also pointed towards an early gene duplication from UF3GT1 (anthocyanidin 3-O-glucosyltransferase; Rosa hybrid cultivar) before speciation.
   enzyme: kaempferol 3-O-glucosyltransferase [Citrus x paradisi], encoded by F3OGT; inhibited by Cu2+, diacetyl, tetranitromethane, UDP (allosteric), 2,4-dinitrobenzenesulfonyl chloride, 5,5'-dithio-bis-2-nitrobenzoate, 1-fluoro-2,4-dinitrobenzene, Fe2+, Zn2+, N-bromosuccinimide, diethylpyrocarbonate; evidence: PMID 19733370. Note: A flavonol glucosyltransferase in Citrus paradise was identified and cloned using primers of a homologue glucosyltransferase from Citrus sinensis. The cDNA was expressed in Escherichia coli and shown to encode a flavonol 3-O-glucosyltransferase (F3OGT) with affinity towards the flavonol aglycones quercetin, kaempferol and myricetin catalyzing the formation of the corresponding 3-O-glucosides, i.e. quercetin-3-glucoside, kaempferol-3-glucoside and myricetin 3-O-glucoside. All other tested substrates, i.e. flavanone, dihydroflavonols, flavone, isoflavone and anthocyanidine were not accepted. The flavonol 3-O-glucosyltransferase regiospecifically glucosylated the flavonol 3-O position of ring C but was shown to depend in enzyme activity on the hydroxylation pattern of the B-ring. O-methylated flavonols (B-ring) were not accepted at all and the hydroxyl 3',4'-position (quercetin) was favored over both 4' (kaempferol) and 3',4',5'-position (myricetin). Quercetin was preferred under non-limiting substrate conditions whereas the enzyme exhibited the highest enzyme efficiency (Kcat/Km) towards kaempferol indicating a more efficient substrate binding at the active site than the other tested flavonols. Using inhibitors which are known to modify certain amino acids the importance of cysteine, histidine, arginine, tryptophan, and tyrosine residues for enzymatic activity was emphasized.
   enzyme: UDP-glucose:kaempferol 3-O-beta-D-glucosyltransferase [Citrus x paradisi], encoded by FGT; evidence: PMID 19733370. Note: A cDNA clone was isolated from Citrus x paradisi. The cDNA encoded a protein that is 96% homologous to C.sinensis FGT. The enzyme catalyzed the glycosylation of flavonol aglycones a quercetin, kaempferol and myricetin. This enzyme does not glucosylate the anthocyanadin, cyanidin unlike many FGT's isolated from other species.
   enzyme: flavonol 3-O-glucosyltransferase [Arabidopsis thaliana], encoded by UGT73B2 (AT4G34135); evidence: PMID 14697269. Note: The cDNA encoding a flavonol 3-O-glucosyltransferase (AtGT-1) was isolated from Arabidopsis thaliana. Its molecular function of attaching glucose to the 3-O-position of the C-ring was confirmed as recombinant protein expressed in E. coli. However, although the enzyme preferred to glucosylate the 3-O-position of flavonols such as kaempferol, quercetin and isorhamnetin, flavonoids missing the 3-hydroxyl group such as the flavanones eriodictyol and naringenin or the flavones luteolin and apigenin were glucosylated with high efficiency at the 7-O-position of the A-ring. In contrary to the reported substrate specificity of this enzyme another author reported the characterization of an enzyme encoded by the same locus (At4g34135) that has been specific for the 7-O-position (A-ring) of flavonols, flavanones and flavones but also had a lower affinity to glucosylate the 3-O-position (C-ring) of kaempferol and quercetin, eventually also forming the flavonol 3,5-diglucosides. The reversed position preference of the two reported enzymes originating from the same locus remains to be validated but may reflect the low substrate specificity of that glucosyltransferase (UGT73B2). Additional information: The Arabidopsis locus At4g34135 consists of two splice variants (At4g34135.1 and At4g34135.2)
   enzyme: flavonol 3-O-glucosyltransferase [Pisum sativum], gene not recorded; inhibited by UDP (allosteric), UDP; evidence: PMID 160697, 6462109. Note: Glucosyltransferases involved in the production of flavonol triglucoside have been identified in crude enzyme extracts from Pisum sativum seedlings. It could be shown that three different glucosyltransferases are involved in the sequential glucosylation of flavonol aglycones such as kaempferol, quercetin and myrecitin. The partially purified kaempferol 3-O-glucosyltransferase accepted only flavonol aglycones forming the corresponding flavonol 3-O-monoglucoside but was unable to glucosylate resultant mono- or diglucoside. Although the enzyme could use TDP-glucose, UDP-glucose was the preferred donor with a threefold higher rate of glucose incorporation.
2. UDP-α-D-glucose + kaempferol 3-O-β-D-glucoside => H+ + kaempferol 3-O-β-D-glucosyl-(1->2)-β-D-glucoside + UDP (EC 2.4.1.239; RXN-8289)
   enzyme: flavonol 3-O-glucoside glucosyltransferase [Pisum sativum], gene not recorded; inhibited by UDP (allosteric), UDP; evidence: PMID 160697, 6462109. Note: Glucosyltransferases involved in the production of flavonol triglucoside have been identified in crude enzyme extracts from Pisum sativum seedlings. It could be shown that three different glucosyltransferases are involved in the sequential glucosylation of flavonol aglycones such as kaempferol, quercetin and myrecitin. The partially purified flavonol 3-O-glucoside glucosyltransferase accepted only flavonol 3-O-monoglucosides forming the corresponding flavonol 3-O-diglucoside but was unable to glucosylate flavonol aglycones or diglucosides. The enzyme specifically attached glucose to the 2'-position of the kaempferol 3-O-glucose moiety. Although the enzyme could use TDP-glucose, UDP-glucose was the preferred donor with a threefold higher rate of glucose incorporation.
3. UDP-α-D-glucose + kaempferol 3-O-β-D-glucosyl-(1->2)-β-D-glucoside => kaempferol 3-O-β-D-glucosyl-(1->2)-glucosyl-(1->2)-β-D-glucoside + UDP (EC 2.4.1.240; RXN-8290)
   enzyme: flavonol 3-O-glycoside glucosyltransferase [Pisum sativum], gene not recorded; inhibited by UDP (allosteric), UDP; evidence: PMID 160697, 6462109. Note: Glucosyltransferases involved in the production of flavonol triglucoside have been identified in crude enzyme extracts from Pisum sativum seedlings. It could be shown that three different glucosyltransferases are involved in the sequential glucosylation of flavonol aglycones such as kaempferol, quercetin and myrecitin. The partially purified flavonol 3-O-glycoside glucosyltransferase accepted only flavonol diglucosides forming the corresponding flavonol triglucosides but was unable to glucosylate flavonol aglycones or monoglucoside. The enzyme specifically attached glucose to the 2''-position of the kaempferol gentiobiose moiety. Although the enzyme could use TDP-glucose, UDP-glucose was the preferred donor with a threefold higher rate of glucose incorporation [PMID 6462109].
4. (E)-4-coumaroyl-CoA + kaempferol 3-O-β-D-glucosyl-(1->2)-glucosyl-(1->2)-β-D-glucoside => kaempferol 3-O-[6-(4-coumaroyl)-β-D-glucosyl-(1->2)-glucosyl-(1->2)-β-D-glucoside + coenzyme A (EC 2.3.1.173; RXN-8291)
   enzyme: flavonol 3-O-triglucoside O-coumaroyltransferase [Pisum sativum], gene not recorded; evidence: PMID 145116. Note: The enzymatic activity catalyzing the acylation of kaempferol 3-triglucoside has been found in crude enzyme extracts from seedlings of Pisum sativum. The flavonol 3-O-triglucoside O-coumaroyltransferase transfers the p-coumaroyl residue of p-coumaroyl-CoA to the 6'''-position of the kaempferol 3-triglucoside forming the corresponding kaempferol 3-O-[6-(4-coumaroyl)-β-D-glucosyl-(1->2)-glucosyl-(1->2)-β-D-glucoside. The crude enzyme was also able to use quercetin 3-triglucoside as acceptable substrate.

Genes (4): UF3GT2, F3OGT, FGT, UGT73B2

Identifier: PWY-5348
Pathway class: Glycosylation; Flavonol Biosynthesis
Part of: superpathway of flavones and derivatives biosynthesis
Linked pathways: kaempferol -> flavonol biosynthesis
Expected taxonomic range: Fabaceae
References: PMID 16665658, 16663526, 160697, 6462109, 145116

Summary:
General background: The major flavonoids found in pea (Pisum sativum) are glucosylated and acylated flavonols. Kaempferol and quercetin appear mainly as 3-triglucoside and their p-coumaric acid ester and have been identified in different tissues indicating that each organ in pea seedlings develops his own specific flavonoid pattern. It appears that light influences the formation of the various flavonols, kaempferol dominating in the absence of light and both kaempferol and quercetin derivates formed under light conditions. Although the physiological function of those flavonol glycosides in pea is not exhaustively investigated it could be demonstrated that the compounds are somehow associated with chlorophyll content, specific leaf mass, photosynthetic rate and stomatal frequency [PMID 16665658] [PMID 16663526]. About the pathway: Time course experiments indicated that the formation of the flavonol 3-triglucosides involves three different glucosyltransferases sequentially adding glucose to the flavonol aglycones [PMID 160697]. It has been demonstrated that each glucosylation step is carried out by a similar yet different flavonol glucosyltransferase distinguished by substrate specificity and physico-chemical and kinetic properties [PMID 6462109]. Only flavonol 3-glucoside accumulates in vivo whereas the intermediates, i.e. flavonol mono- and diglucosides have been verified in in vitro experiments [PMID 160697]. It has been suggested that the different Km values of the involved glucosyltransferases are responsible for this phenomena since the rate-limiting step is located at the beginning of the pathway. The subsequent enzymes efficiently convert the intermediates to the flavonol 3-triglucoside not allowing to pile up the intermediate mono- and diglucosides [PMID 6462109]. The final enzyme activity catalyzing the acylation of flavonol 3-triglucoside has been observed in crude enzyme extracts of pea seedlings [PMID 145116]. The final product (this pathway), i.e. kaempferol 3-O-[6-(4-coumaroyl)-β-D-glucosyl-(1->2)-glucosyl-(1->2)-β-D-glucoside constitutes one of the most abundant flavonoids characterized in Pisum sativum.
